Candidate Homo sapiens genes, from OCR of the figure and alias matching: PSMA1, PSMD1, PSMD9, IFNG, PSME2, PSMD2, PSMD7, PSMD11, PSMB7, PSMC3, PSMC1, PSMB4, PSMC5, PSMD4, PSMA3, POMP, PSMD3, PSMB3, PSME4, PSMA2, PSMF1, PSMC2, PSMD8, PSMC4, PSMD12, PSMB1, PSMC6, PSMA6

Caption: PPI subnetwork for the Proteasome pathway. Interaction subnetwork of proteins involved in the Proteasome pathway, highlighting key proteins like PSMA4 and IFNG
Paper: Bioinformatics identification of key genes and therapeutic targets for exercise intervention in polycystic ovary syndrome. Xiaodie Yang, et al. Front Genet. 2025 Nov 20;16(NA). PMC12674599, F8
Pathway figure: PPI subnetwork for the Proteasome pathway
